JWS Online model ouzounoglou1


The SBML for this model was obtained from the BioModels database (BioModels ID: BIOMD0000000559) Biomodels notes: Figure 7 of Supplementary material 5 (derived from Figure 5 of the reference publication) has been reproduced here. Dynamics of several alpha-synuclein conformations are simulated during 7 days (600000 seconds). JWS Online curation: This model was curated by reproducing the figures as described in the BioModels Notes. No additional changes were made.

In silico modeling of the effects of alpha-synuclein oligomerization on dopaminergic neuronal homeostasis.

  • Eleftherios Ouzounoglou
  • Dimitrios Kalamatianos
  • Evangelia Emmanouilidou
  • Maria Xilouri
  • Leonidas Stefanis
  • Kostas Vekrellis
  • Elias S Manolakos
BMC Syst Biol 2014; 8 : 54
Abstract
BACKGROUND: Alpha-synuclein (ASYN) is central in Parkinson's disease (PD) pathogenesis. Converging pieces of evidence suggest that the levels of ASYN expression play a critical role in both familial and sporadic Parkinson's disease. ASYN fibrils are the main component of inclusions called Lewy Bodies (LBs) which are found mainly in the surviving neurons of the substantia nigra. Despite the accumulated knowledge regarding the involvement of ASYN in molecular mechanisms underlying the development of PD, there is much information missing which prevents understanding the causes of the disease and how to stop its progression.
RESULTS: Using a Systems Biology approach, we develop a biomolecular reactions model that describes the intracellular ASYN dynamics in relation to overexpression, post-translational modification, oligomerization and degradation of the protein. Especially for the proteolysis of ASYN, the model takes into account the biological knowledge regarding the contribution of Chaperone Mediated Autophagy (CMA), macro-autophagic and proteasome pathways in the protein's degradation. Importantly, inhibitory phenomena, caused by ASYN, concerning CMA (more specifically the lysosomal-associated membrane protein 2a, abbreviated as Lamp2a receptor, which is the rate limiting step of CMA) and the proteasome are carefully modeled. The model is validated by simulation studies of known experimental overexpression data from SH-SY5Y cells and the unknown model parameters are estimated either computationally or by experimental fitting. The calibrated model is then tested under three hypothetical intervention scenarios and in all cases predicts increased cell viability that agrees with experimental evidence. The biomodel has been annotated and is made available in SBML format.
CONCLUSIONS: The mathematical model presented here successfully simulates the dynamic phenomena of ASYN overexpression and oligomerization and predicts the biological system's behavior in a number of scenarios not used for model calibration. It allows, for the first time, to qualitatively estimate the protein levels that are capable of deregulating proteolytic homeostasis. In addition, it can help form new hypotheses for intervention that could be tested experimentally.

1.0 dimensionless
1.0 item
Compartments (id, dimensions, size)
c1 Cytosol 3.0 1.0
c2 M/autophagy&OtherLysDegrPath 3.0 1.0
c3 Lysosome 3.0 1.0
Species (id, initial quantity, compartment)
s1 DopModWTasyn5 8.0 c1 (Cytosol)
s107 WTasyn2merM/Adegr 0.0 c2 (M/autophagy&OtherLysDegrPath)
s108 WTasyn3merM/Adegr 0.0 c2 (M/autophagy&OtherLysDegrPath)
s109 WTasyn4merM/Adegrr 0.0 c2 (M/autophagy&OtherLysDegrPath)
s110 WTasyn5merM/Adegr 0.0 c2 (M/autophagy&OtherLysDegrPath)
s111 WTasyn6merM/Adegr 0.0 c2 (M/autophagy&OtherLysDegrPath)
s112 WTasyn7merM/Adegr 0.0 c2 (M/autophagy&OtherLysDegrPath)
s113 WTasyn8merM/Adegr 0.0 c2 (M/autophagy&OtherLysDegrPath)
s17 WTasyn 1650.0 c1 (Cytosol)
s18 WTasyn2 22.0 c1 (Cytosol)
s2 DopModWTasyn4 8.0 c1 (Cytosol)
s20 WTasyn3 8.0 c1 (Cytosol)
s200 Dopamine_degraded 0.0 c1 (Cytosol)
s21 DopModWTasyn6 8.0 c1 (Cytosol)
s211 WTasyn2merCMADegr 0.0 c3 (Lysosome)
s213 WTasynCMADegr 0.0 c3 (Lysosome)
s22 Dopamine 750.0 c1 (Cytosol)
s23 WTasyn5 8.0 c1 (Cytosol)
s24 WTasyn4 8.0 c1 (Cytosol)
s25 DopModWTasyn7 8.0 c1 (Cytosol)
s26 DopModWTasyn8 8.0 c1 (Cytosol)
s27 DopModWTasyn9 8.0 c1 (Cytosol)
s29 WTasyn9 8.0 c1 (Cytosol)
s3 SOURCE 1.0 c1 (Cytosol)
s30 WTasyn8 8.0 c1 (Cytosol)
s31 WTasyn7 8.0 c1 (Cytosol)
s32 WTasyn6 8.0 c1 (Cytosol)
s33 HigherWTasynSPC 0.0 c1 (Cytosol)
s35 Proteasome 1500.0 c1 (Cytosol)
s381 ProtWTasyn3 0.0 c1 (Cytosol)
s383 ProtWTasyn4 0.0 c1 (Cytosol)
s385 ProtWTasyn5 0.0 c1 (Cytosol)
s387 ProtWTasyn6 0.0 c1 (Cytosol)
s389 ProtWTasyn7 0.0 c1 (Cytosol)
s391 ProtWTasyn8 0.0 c1 (Cytosol)
s393 ProtWTasyn9 0.0 c1 (Cytosol)
s445 DopModWTasyn2merM/Adegr 0.0 c2 (M/autophagy&OtherLysDegrPath)
s446 DopModWTasyn3merM/Adegr 0.0 c2 (M/autophagy&OtherLysDegrPath)
s447 DopModWTasyn4merM/Adegr 0.0 c2 (M/autophagy&OtherLysDegrPath)
s448 DopModWTasyn6merM/Adegr 0.0 c2 (M/autophagy&OtherLysDegrPath)
s451 DopModWTasyn8merM/Adegr 0.0 c2 (M/autophagy&OtherLysDegrPath)
s473 ProtDopModWTasyn3 0.0 c1 (Cytosol)
s474 ProtDopModWTasyn4 0.0 c1 (Cytosol)
s475 ProtDopModWTasyn5 0.0 c1 (Cytosol)
s476 ProtDopModWTasyn6 0.0 c1 (Cytosol)
s477 ProtDopModWTasyn7 0.0 c1 (Cytosol)
s478 ProtDopModWTasyn8 0.0 c1 (Cytosol)
s479 ProtDopModWTasyn9 0.0 c1 (Cytosol)
s482 DopModWTasyn2merOnLamp 0.0 c3 (Lysosome)
s483 DopModWTasyn3merOnLamp 0.0 c3 (Lysosome)
s484 DopModWTasyn4merOnLamp 0.0 c3 (Lysosome)
s489 DopModWTasyn7merOnLamp 0.0 c3 (Lysosome)
s490 DopModWTasyn6merOnLamp 0.0 c3 (Lysosome)
s491 DopModWTasyn5merOnLamp 0.0 c3 (Lysosome)
s492 DopModWTasyn8merOnLamp 0.0 c3 (Lysosome)
s493 DopModWTasyn9merOnLamp 0.0 c3 (Lysosome)
s494 WTasyn3merOnLamp 0.0 c3 (Lysosome)
s495 WTasyn4merOnLamp 0.0 c3 (Lysosome)
s496 WTasyn5merOnLamp 0.0 c3 (Lysosome)
s498 WTasyn6merOnLamp 0.0 c3 (Lysosome)
s499 WTasyn7merOnLamp 0.0 c3 (Lysosome)
s5 DopModWTasyn3 8.0 c1 (Cytosol)
s500 WTasyn8merOnLamp 0.0 c3 (Lysosome)
s501 WTasyn9merOnLamp 0.0 c3 (Lysosome)
s502 ProtWTasynHigherSPC 0.0 c1 (Cytosol)
s51 Lamp2a 200.0 c3 (Lysosome)
s517 WTasyn4 0.0 c2 (M/autophagy&OtherLysDegrPath)
s518 WTasyn5 0.0 c2 (M/autophagy&OtherLysDegrPath)
s519 WTasyn6 0.0 c2 (M/autophagy&OtherLysDegrPath)
s52 WTasyn 0.0 c3 (Lysosome)
s520 WTasyn3 0.0 c2 (M/autophagy&OtherLysDegrPath)
s521 WTasyn2 0.0 c2 (M/autophagy&OtherLysDegrPath)
s522 WTasyn7 0.0 c2 (M/autophagy&OtherLysDegrPath)
s523 WTasyn8 0.0 c2 (M/autophagy&OtherLysDegrPath)
s524 DopModWTasyn7merM/Adegr 0.0 c2 (M/autophagy&OtherLysDegrPath)
s525 DopModWTasyn8 0.0 c2 (M/autophagy&OtherLysDegrPath)
s526 DopModWTasyn7 0.0 c2 (M/autophagy&OtherLysDegrPath)
s527 DopModWTasyn2 0.0 c2 (M/autophagy&OtherLysDegrPath)
s528 DopModWTasyn6 0.0 c2 (M/autophagy&OtherLysDegrPath)
s529 DopModWTasyn5 0.0 c2 (M/autophagy&OtherLysDegrPath)
s53 WTasyn2 0.0 c3 (Lysosome)
s530 DopModWTasyn4 0.0 c2 (M/autophagy&OtherLysDegrPath)
s531 DopModWTasyn3 0.0 c2 (M/autophagy&OtherLysDegrPath)
s533 WTasyn 0.0 c2 (M/autophagy&OtherLysDegrPath)
s535 DopModWTasyn 0.0 c2 (M/autophagy&OtherLysDegrPath)
s536 DopModWTasynOnLamp 0.0 c3 (Lysosome)
s6 DopModWTasyn2 0.0 c1 (Cytosol)
s7 DopModWTasyn 953.0 c1 (Cytosol)
s78 WTasyndegr 0.0 c3 (Lysosome)
s85 WTasyn2degr 0.0 c3 (Lysosome)

Reactions (id, equation, then rate law)
re1 WTasynSynthesis s3 > s17

c1 * k1 * s3
re10 4merForm s20 + s17 > s24

c1 * k_OligomerForm * s20 * s17
re100 WTasyn8merFormOnLamp s17 + s499 > s500

k_OligomerForm * s17 * s499
re101 WTasyn9merFormOnLamp s17 + s500 > s501

k_OligomerForm * s17 * s500
re102 ProtFree3merWT s381 > s35

c1 * k_ProtOligDegr * s381
re103 ProtFree4merWT s383 > s35

c1 * k_ProtOligDegr * s383
re104 ProtFree5merWT s385 > s35

c1 * k_ProtOligDegr * s385
re105 ProtFree6merWT s387 > s35

c1 * k_ProtOligDegr * s387
re106 ProtFree7merWT s389 > s35

c1 * k_ProtOligDegr * s389
re107 ProtFree8merWT s391 > s35

c1 * k_ProtOligDegr * s391
re108 ProtFree9merWT s393 > s35

c1 * k_ProtOligDegr * s393
re109 ProtFree3merDopWT s473 > s35

c1 * k_ProtOligDegr * s473
re11 3merProtBind s20 + s35 > s381

c1 * k_ProteasomeBind * s20 * s35
re110 ProtFree4merDopWT s474 > s35

c1 * k_ProtOligDegr * s474
re111 ProtFree5merDopWT s475 > s35

c1 * k_ProtOligDegr * s475
re112 ProtFree6merDopWT s476 > s35

c1 * k_ProtOligDegr * s476
re113 ProtFree7merDopWT s477 > s35

c1 * k_ProtOligDegr * s477
re114 ProtFree8merDopWT s478 > s35

c1 * k_ProtOligDegr * s478
re115 ProtFree9merDopWT s479 > s35

c1 * k_ProtOligDegr * s479
re116 WTasynHigherPSCprotInh s33 + s35 > s502

c1 * k_ProteasomeBind * s33 * s35
re117 DopMod9merDis s27 > s26 + s7

c1 * k_DisRate * s27
re118 DopMod8merDis s26 > s25 + s7

c1 * k_DisRate * s26
re119 DopMod7merDis s25 > s21 + s7

c1 * k_DisRate * s25
re12 AutophagosomeUptakeWTasyn4mer s24 > s517

k_OligAutophagUptake * s24
re120 DopMod6merDis s21 > s1 + s7

c1 * k_DisRate * s21
re121 DopMod4merDis s2 > s5 + s7

c1 * k_DisRate * s2
re122 DopMod5merDis s1 > s2 + s7

c1 * k_DisRate * s1
re123 DopMod3merDis s5 > s6 + s7

c1 * k_DisRate * s5
re124 DopMod2merDis s6 > {2.0}s7

c1 * k_DisRate * s6
re125 9merDis s29 > s17 + s30

c1 * k_DisRate * s29
re126 8merDis s30 > s31 + s17

c1 * k_DisRate * s30
re127 7merDis s31 > s32 + s17

c1 * k_DisRate * s31
re128 6merDis s32 > s17 + s23

c1 * k_DisRate * s32
re129 5merDis s23 > s24 + s17

c1 * k_DisRate * s23
re13 5merForm s24 + s17 > s23

c1 * k_OligomerForm * s24 * s17
re130 4merDis s24 > s20 + s17

c1 * k_DisRate * s24
re131 3merDis s20 > s18 + s17

c1 * k_DisRate * s20
re132 2merDis s18 > {2.0}s17

c1 * k_DisRate * s18
re133 AggregGrowth s33 + s17 > s33

c1 * k1 * s33 * s17
re134 AutophagosomeUptakeWTasyn s17 > s533

k_OligAutophagUptake * s17
re135 M/autophagyWTasyn1Degr s533 > s107

c2 * k_M_autophagyDegr * s533
re136 DopModAutophagosomeUptake s7 > s535

k_OligAutophagUptake * s7
re137 M/autophagyDopModWTasyn1Degr s535 > s445

c2 * k_M_autophagyDegr * s535
re14 4merProtBind s24 + s35 > s383

c1 * k_ProteasomeBind * s24 * s35
re15 AutophagosomeUptakeWTasyn5mer s23 > s518

k_OligAutophagUptake * s23
re16 6merForm s23 + s17 > s32

c1 * k_OligomerForm * s23 * s17
re17 5merProtBind s23 + s35 > s385

c1 * k_ProteasomeBind * s23 * s35
re18 WTasyn5merBindOnLamp s23 + s51 > s496

k_WTOligBindOnLamp * s23 * s51
re19 AutophagosomeUptakeWTasyn6mer s32 > s519

k_OligAutophagUptake * s32
re2 DopProduction s3 > s22

c1 * k1 * s3
re20 7merForm s32 + s17 > s31

c1 * k_OligomerForm * s32 * s17
re21 6merProtBind s32 + s35 > s387

c1 * k_ProteasomeBind * s32 * s35
re22 AutophagosomeUptakeWTasyn7mer s31 > s522

k_OligAutophagUptake * s31
re23 8merForm s31 + s17 > s30

c1 * k_OligomerForm * s31 * s17
re24 7merProtBind s31 + s35 > s389

c1 * k_ProteasomeBind * s31 * s35
re25 WTasyn7merBindOnLamp s31 + s51 > s499

k_WTOligBindOnLamp * s31 * s51
re26 AutophagosomeUptakeWTasyn8mer s30 > s523

k_OligAutophagUptake * s30
re27 9merForm s30 + s17 > s29

c1 * k_OligomerForm * s30 * s17
re28 8merProtBind s30 + s35 > s391

c1 * k_ProteasomeBind * s30 * s35
re29 9merProtBind s29 + s35 > s393

c1 * k_ProteasomeBind * s29 * s35
re3 2merForm {2.0}s17 > s18

c1 * k_2merForm * pow(s17, 2)
re30 WTasyn9merBindOnLamp s29 + s51 > s501

k_WTOligBindOnLamp * s29 * s51
re31 DopamineDegr s22 > s200

c1 * k1 * s22
re32 DopMod2merForm {2.0}s7 > s6

c1 * k_2merForm * pow(s7, 2)
re33 DopWTasyn2merFormOnLamp s7 + s536 > s482

k_2merForm * s7 * s536
re34 DopWTasyn7merFormOnLamp s7 + s490 > s489

k_OligomerForm * s7 * s490
re35 DopWTasyn8merFormOnLamp s7 + s489 > s492

k_OligomerForm * s7 * s489
re36 DopWTasyn9merFormOnLamp s7 + s492 > s493

k_OligomerForm * s7 * s492
re37 WTasynLysosUptake s78 > s51 + s52

c3 * k1 * s78
re38 WTasyn2LysosUptake s85 > s51 + s53

c3 * k1 * s85
re4 WTasynDopModification s17 + s22 > s7

c1 * k1 * s17 * s22
re40 M/autophagyWTasyn4Degr s517 > s109

c2 * k_M_autophagyDegr * s517
re41 M/autophagyWTasyn8Degr s523 > s113

c2 * k_M_autophagyDegr * s523
re42 M/autophagyWTasyn3Degr s520 > s108

c2 * k_M_autophagyDegr * s520
re43 M/autophagyWTasyn2Degr s521 > s107

c2 * k_M_autophagyDegr * s521
re44 M/autophagyWTasyn7Degr s522 > s112

c2 * k_M_autophagyDegr * s522
re45 M/autophagyWTasyn5Degr s518 > s110

c2 * k_M_autophagyDegr * s518
re46 M/autophagyWTasyn6Degr s519 > s111

c2 * k_M_autophagyDegr * s519
re47 AggregForm s29 + s17 > s33

c1 * k_OligomerForm * s29 * s17
re48 DopModAutophagosomeUptake2mer s6 > s527

k_OligAutophagUptake * s6
re49 DopMod3merForm s6 + s7 > s5

c1 * k_OligomerForm * s6 * s7
re5 WTasynLampBind s17 + s51 > s78

k_WTasyn1_2merBindOnLamp * s17 * s51
re50 DopModAutophagosomeUptake3mer s5 > s531

k_OligAutophagUptake * s5
re51 DopMod4merForm s5 + s7 > s2

c1 * k_OligomerForm * s5 * s7
re52 DopMod3merProtBind s5 + s35 > s473

c1 * k_ProteasomeBind * s5 * s35
re53 DopModAutophagosomeUptake4mer s2 > s530

k_OligAutophagUptake * s2
re54 DopMod5merForm s2 + s7 > s1

c1 * k_OligomerForm * s2 * s7
re55 DopMod4merProtBind s2 + s35 > s474

c1 * k_ProteasomeBind * s2 * s35
re56 DopModAutophagosomeUptake5mer s1 > s529

k_OligAutophagUptake * s1
re57 DopMod6merForm s1 + s7 > s21

c1 * k_OligomerForm * s1 * s7
re58 DopMod5merProtBind s1 + s35 > s475

c1 * k_ProteasomeBind * s1 * s35
re59 DopModAutophagosomeUptake6mer s21 > s528

k_OligAutophagUptake * s21
re6 AutophagosomeUptakeWTasyn2mer s18 > s521

k_OligAutophagUptake * s18
re60 DopMod7merForm s21 + s7 > s25

c1 * k_OligomerForm * s21 * s7
re61 DopMod6merProtBind s21 + s35 > s476

c1 * k_ProteasomeBind * s21 * s35
re62 DopModAutophagosomeUptake7mer s25 > s526

k_OligAutophagUptake * s25
re63 DopMod8merForm s25 + s7 > s26

c1 * k_OligomerForm * s25 * s7
re64 DopMod7merProtBind s25 + s35 > s477

c1 * k_ProteasomeBind * s25 * s35
re65 DopModAutophagosomeUptake8mer s26 > s525

k_OligAutophagUptake * s26
re66 DopMod9merForm s26 + s7 > s27

c1 * k_OligomerForm * s26 * s7
re67 DopMod8merProtBind s26 + s35 > s478

c1 * k_ProteasomeBind * s26 * s35
re68 DopMod9merProtBind s27 + s35 > s479

c1 * k_ProteasomeBind * s27 * s35
re69 WTasyn2merCMADegr s53 > s211

c3 * k1 * s53
re7 3merForm s18 + s17 > s20

c1 * k_OligomerForm * s18 * s17
re70 WTasyn1merCMADegr s52 > s213

c3 * k1 * s52
re71 LampFree9merWT s501 > s29 + s51

k_LampFreeWTasyn * s501
re72 DopWTasyn3merFormOnLamp s482 + s7 > s483

k_OligomerForm * s482 * s7
re73 DopWTasyn4merFormOnLamp s483 + s7 > s484

k_OligomerForm * s483 * s7
re74 DopWTasyn5merFormOnLamp s484 + s7 > s491

k_OligomerForm * s484 * s7
re75 DopWTasyn6merFormOnLamp s491 + s7 > s490

k_OligomerForm * s491 * s7
re76 LampFree3merWT s494 > s20 + s51

k_LampFreeWTasyn * s494
re77 LampFree4merWT s495 > s24 + s51

k_LampFreeWTasyn * s495
re78 LampFree5merWT s496 > s23 + s51

k_LampFreeWTasyn * s496
re79 LampFree6merWT s498 > s32 + s51

k_LampFreeWTasyn * s498
re8 WTasyn2LampBind s18 + s51 > s85

k_WTasyn1_2merBindOnLamp * s18 * s51
re80 LampFree7merWT s499 > s31 + s51

k_LampFreeWTasyn * s499
re81 LampFree8merWT s500 > s30 + s51

k_LampFreeWTasyn * s500
re82 WTasyn8merBindOnLamp s500 + s30 > s51

k_WTOligBindOnLamp * s500 * s30
re83 WTasyn3merBindOnLamp s51 + s20 > s494

k_WTOligBindOnLamp * s51 * s20
re84 WTasyn4merBindOnLamp s51 + s24 > s495

k_WTOligBindOnLamp * s51 * s24
re85 WTasyn6merBindOnLamp s51 + s32 > s498

k_WTOligBindOnLamp * s51 * s32
re86 DopModWTasynCMAInhibition s51 + s7 > s536

k_DopModWTasynLampBind * s51 * s7
re87 M/autophagyDopModWTasyn4Degr s530 > s447

c2 * k_M_autophagyDegr * s530
re88 M/autophagyDopModWTasyn3Degr s531 > s446

c2 * k_M_autophagyDegr * s531
re89 M/autophagyDopModWTasyn2Degr s527 > s445

c2 * k_M_autophagyDegr * s527
re9 AutophagosomeUptakeWTasyn3mer s20 > s520

k_OligAutophagUptake * s20
re90 M/autophagyDopModWTasyn5Degr s529 > s448

c2 * k_M_autophagyDegr * s529
re91 M/autophagyDopModWTasyn6Degr s528 > s524

c2 * k_M_autophagyDegr * s528
re92 M/autophagyDopModWTasyn7Degr s526 > s524

c2 * k_M_autophagyDegr * s526
re93 M/autophagyDopModWTasyn8Degr s525 > s451

c2 * k_M_autophagyDegr * s525
re94 WTasyn2merFormOnLamp s17 + s78 > s85

k_2merForm * s17 * s78
re95 WTasyn3merFormOnLamp s17 + s85 > s494

k_OligomerForm * s17 * s85
re96 WTasyn4merFormOnLamp s17 + s494 > s495

k_OligomerForm * s17 * s494
re97 WTasyn5merFormOnLamp s17 + s495 > s496

k_OligomerForm * s17 * s495
re98 WTasyn6merFormOnLamp s496 + s17 > s498

k_OligomerForm * s496 * s17
re99 WTasyn7merFormOnLamp s498 + s17 > s499

k_OligomerForm * s498 * s17

Global parameters

Id Value
Total_Cytosolic_WTASYN_Dimer 22.0
Total_Cytosolic_WTASYN_Monomer 2603.0
Total_Cytosolic_WTASYN_Oligomers 112.0
k_2merForm 0.000000001462941015
k_DisRate 0.0000004999533748
k_DopModWTasynLampBind 0.0000000076715997
k_LampFreeWTasyn 0.0003044571674
k_M_autophagyDegr 0.1
k_OligAutophagUptake 0.0000000239034347
k_OligomerForm 0.00000003350497192
k_ProtOligDegr 0.000370096
k_ProteasomeBind 0.000000003424693672
k_WTOligBindOnLamp 0.000004
k_WTasyn1_2merBindOnLamp 0.0000006865455081

Local parameters

Id Value Reaction
k1 0.00999558 re37 (WTasynLysosUptake)
k1 0.00995312 re38 (WTasyn2LysosUptake)
k1 0.1 re69 (WTasyn2merCMADegr)
k1 0.1 re70 (WTasyn1merCMADegr)
k1 0.000000490556 re133 (AggregGrowth)
k1 0.0294219 re1 (WTasynSynthesis)
k1 0.0791823 re2 (DopProduction)
k1 0.000000674768 re4 (WTasynDopModification)
k1 0.00679501 re31 (DopamineDegr)

Assignment rules

Total_Cytosolic_WTASYN_Oligomers = s5 * c1 + s2 * c1 + s1 * c1 + s21 * c1 + s25 * c1 + s26 * c1 + s27 * c1 + s20 * c1 + s24 * c1 + s23 * c1 + s32 * c1 + s31 * c1 + s30 * c1 + s29 * c1
Total_Cytosolic_WTASYN_Monomer = s17 * c1 + s7 * c1
Total_Cytosolic_WTASYN_Dimer = s6 * c1 + s18 * c1

Rate rules

Algebraic rules

Trigger Assignments